# Module M14: cyanate catabolic process

Organism: Escherichia coli str. K-12 substr. MG1655
Source: Abasy Atlas
Method: natural decomposition of the regulatory network into locally independent modules

Genes:
- cynR: CynR DNA-binding transcriptional repressor
- cynS: cyanase monomer
- cynT: carbonic anhydrase monomer
- cynX: cyanate transporter

Enriched processes: cyanate catabolic process (GO:0009440, q = 1.7e-07)
